Text mining of the figure suggests these Homo sapiens genes: MYD88, TRADD, TAB2, TAB1, UNK

Caption: Schematic illustrating our strategy to generate iPSCs resistant to IL-1-mediated signaling for tissue engineering applications. (A) Binding of IL-1 ligand to the IL1R1 receptor results in activation of a pro-inflammatory transcriptional program involving the transcription factors NF-κB, JNK, and MSK1. (B) Guide RNAs (gRNAs) target the genome editing nuclease Cas9 to two sites flanking exon 2 of IL1R1, which encodes the signal peptide sequence. (C) Cas9 induces DNA double-strand breaks (DSBs), which may be repaired via a DNA repair pathway known as non-homologous end joining. (D) This will lead to a subset of alleles with fully intact IL1R1, while others may have genomic disruptions at the IL1R1 locus, including excision of the signal peptide sequence, resulting in loss of signaling through IL1R1.
Paper: CRISPR/Cas9 editing of induced pluripotent stem cells for engineering inflammation-resistant tissues. Jonathan M. Brunger, et al. Arthritis Rheumatol. ;69(5):1111-1121. PMC5406241, F1
Pathway figure: Schematic illustrating our strategy to generate iPSCs resistant to IL-1-mediated signaling for tissue engineering applications
